Pathway: exopolysaccharide biosynthesis
Organism: Klebsiella pneumoniae

Class: Glycan metabolism

Member: Putative tyrosine-protein kinase in cps region, UniProt Q48452, EC 2.7.10.-
  L-tyrosyl-[protein] + ATP = O-phospho-L-tyrosyl-[protein] + ADP + H(+) [RHEA:10596]
  Location: Cell inner membrane; Multi-pass membrane protein
